A lipid-related gene of Escherichia coli K-12 (LIPID MAPS Proteome Database).

Summary: First 22 aa are a type II signal peptide. [More information is available at EcoGene: EG12004].
Similarity: To L.monocytogenes lmo0207. {ECO:0000305}.
Subcellular Location: Cell membrane {ECO:0000255 PROSITE- ProRule:PRU00303}; Lipid-anchor {ECO:0000255 PROSITE- ProRule:PRU00303}.
GO component: plasma membrane (IEA)
Domains: DUF1307

Together, these records describe yehR, lipoprotein, DUF1307 family (Escherichia coli K-12).